Automatic matches of the figure's words to Homo sapiens gene names (unchecked): KLF2, KLF4, SIRT1
Automatic matches of the figure's words to Mus musculus gene names (unchecked): Klf2, Klf4, Hif1a, Sirt1

Caption: Shear stress-mediated mechanotransduction pathways in regulating EC metabolism and phenotype. Laminar shear stress induces protective signaling via KLF2/4, AMPK, and SIRT1 to promote mitochondrial biogenesis and NO production, whereas oscillatory shear stress activates HIF-1α and YAP/TAZ to enhance glycolysis and inflammation. Aging gradually affects the stiffening of arteries and disrupts these shear-responsive networks, by shifting the endothelium from an atheroprotective to an atheroprone state
Paper: Impacts of aging and fluid shear stress on vascular endothelial metabolism and atherosclerosis development. Wei-Li Wang, et al. J Biomed Sci. 2025;32(NA). PMC12403445, F7
Pathway figure: Shear stress-mediated mechanotransduction pathways in regulating EC metabolism and phenotype
